Organism: Homo sapiens
Source: UniProt family, family

Members (2):
1. ATP6V1E1, ATP6V1E2

Category: V-ATPase E subunit